Ortholog: 2-dehydro-3-deoxy-L-fuconate aldolase
KEGG ortholog K26911
Symbol: fucH
EC: 4.1.2.64

[Reactions catalysed]
  2-Dehydro-3-deoxy-L-fuconate <=> Pyruvate + (S)-Lactaldehyde (R13181)

[Pathways]
  Fructose and mannose metabolism (map00051)
  Metabolic pathways (map01100)
  Microbial metabolism in diverse environments (map01120)

[Functional classification]
  Enzymes > 4. Lyases > 4.1  Carbon-carbon lyases > 4.1.2  Aldehyde-lyases > 4.1.2.64  2-dehydro-3-deoxy-L-fuconate aldolase

[Cross-references]
  COG: COG0329

[References]
  Watanabe S. Characterization of l-2-keto-3-deoxyfuconate aldolases in a nonphosphorylating l-fucose metabolism pathway in anaerobic bacteria. J Biol Chem 295:1338-1349 (2020) doi:10.1074/jbc.RA119.011854
